Participants:
- 7-dehydrocholesterol [cholesta-5,7-dien-3β-ol] (inside): CHEBI:17759; formula C27H44O, charge 0; SMILES CC(C)CCC[C@@H](C)[C@H]1CC[C@H]2C3=CC=C4C[C@@H](O)CC[C@]4(C)[C@H]3CC[C@]12C
- 7-dehydrocholesterol [cholesta-5,7-dien-3β-ol] (outside): CHEBI:17759; formula C27H44O, charge 0; SMILES CC(C)CCC[C@@H](C)[C@H]1CC[C@H]2C3=CC=C4C[C@@H](O)CC[C@]4(C)[C@H]3CC[C@]12C
Reaction SMILES (left to right): [H][C@@]12CC[C@]([H])([C@H](C)CCCC(C)C)[C@@]1(C)CC[C@@]1([H])/C2=C\C=C2\C[C@@H](O)CC[C@@]21C>>[H][C@@]12CC[C@]([H])([C@H](C)CCCC(C)C)[C@@]1(C)CC[C@@]1([H])/C2=C\C=C2\C[C@@H](O)CC[C@@]21C
Status: approved, transport across a membrane, chemically balanced.

Enzymes curated in Swiss-Prot (6 proteins, 6 organisms):
- Homo sapiens (Human): SCP2, Sterol carrier protein 2 (P22307; by similarity)
- Rattus norvegicus (Rat): Scp2, Sterol carrier protein 2 (P11915; experimental; PMID:8063752)
- Bos taurus (Bovine): SCP2, Sterol carrier protein 2 (P07857; by similarity)
- Gallus gallus (Chicken): SCP2, Sterol carrier protein 2 (Q07598; by similarity)
- Mus musculus (Mouse): Scp2, Sterol carrier protein 2 (P32020; by similarity)
- Oryctolagus cuniculus (Rabbit): SCP2, Sterol carrier protein 2 (O62742; by similarity)

Literature: PMID:8063752

These participants make up RHEA:62960: 7-dehydrocholesterol(in) = 7-dehydrocholesterol(out)
